tyrosine ammonia-lyase
EC 4.3.1.23
Class: Lyases > Carbon-nitrogen lyases > Ammonia-lyases
Systematic name: L-tyrosine ammonia-lyase (trans-p-hydroxycinnamate-forming)
Also called: TAL; tyrase; L-tyrosine ammonia-lyase

Reaction
- L-tyrosine = trans-p-hydroxycinnamate + NH3

Reactions in KEGG
- alpha-Amino acid <=> 2,3-Ene acid + Ammonia (R06132)
- L-Tyrosine <=> 4-Coumarate + Ammonia (R00737)

Substrates
- L-tyrosine

Products
- trans-p-hydroxycinnamate; NH3

Pathways
- Tyrosine metabolism (map00350)
- Metabolic pathways (map01100)

Comment
- This enzyme is a member of the aromatic amino acid lyase family, other members of which are EC 4.3.1.3 (histidine ammonia-lyase), EC 4.3.1.24 (phenylalanine ammonia-lyase) and EC 4.3.1.25 (phenylalanine/tyrosine ammonia-lyase). The enzyme contains the cofactor 3,5-dihydro-5-methylidene-4H-imidazol-4-one (MIO), which is common to this family [1]. This unique cofactor is formed autocatalytically by cyclization and dehydration of the three amino-acid residues alanine, serine and glycine [3]. The enzyme is far more active with tyrosine than with phenylalanine as substrate, but the substrate specificity can be switched by mutation of a single amino acid (H89F) in the enzyme from the bacterium Rhodobacter sphaeroides [1,2].

Orthologs
- tyrosine ammonia-lyase (K10774)

History
- EC 4.3.1.23 created 2008 (EC 4.3.1.5 created 1965, part-incorporated 2008)

References
- Louie GV et al. Structural determinants and modulation of substrate specificity in phenylalanine-tyrosine ammonia-lyases. Chem Biol 13:1327-38 (2006) PMID:17185228
- Watts KT et al. Discovery of a substrate selectivity switch in tyrosine ammonia-lyase, a member of the aromatic amino acid lyase family. Chem Biol 13:1317-26 (2006) PMID:17185227
- Schwede TF et al. Crystal structure of histidine ammonia-lyase revealing a novel polypeptide modification as the catalytic electrophile. Biochemistry 38:5355-61 (1999) PMID:10220322
